Organism: Halorubrum lacusprofundi (strain ATCC 49239 / DSM 5036 / JCM 8891 / ACAM 34)

Member: 3-phosphoshikimate 1-carboxyvinyltransferase, gene aroA (Hlac_0687), UniProt B9LUD2, EC 2.5.1.19
  3-phosphoshikimate + phosphoenolpyruvate => 5-O-(1-carboxyvinyl)-3-phosphoshikimate + phosphate [RHEA:21256]
  Location: Cytoplasm
  Evidence for the pathway: by sequence model

Sub-pathway: chorismate from D-erythrose 4-phosphate and phosphoenolpyruvate
Step 4 of 7: Shikimate dehydrogenase (NADP(+)), gene aroE (Hlac_0456), UniProt B9LSZ3, EC 1.1.1.25
  shikimate + NADP(+) = 3-dehydroshikimate + NADPH + H(+) [RHEA:17737]
  Evidence for the pathway: by sequence model
Step 7 of 7: Chorismate synthase, gene aroC (Hlac_1114), UniProt B9LMX0, EC 4.2.3.5
  5-O-(1-carboxyvinyl)-3-phosphoshikimate = chorismate + phosphate [RHEA:21020]
  Cofactors: FMNH2
  Evidence for the pathway: by sequence model

Pathway: chorismate biosynthesis (metabolic intermediate biosynthesis) in Halorubrum lacusprofundi (strain ATCC 49239 / DSM 5036 / JCM 8891 / ACAM 34).
